MNXR197213: [ribosomal protein uS12] (aspartate(89)-C(3))-methylthiotransferase

Reaction: S-adenosyl-L-homocysteine (MNXM1102167) + 5'-deoxyadenosine (MNXM1103313) + 3-methylsulfanyl-L-aspartate residue (MNXM146081) + L-methionine (MNXM738804) + Acceptor (MNXM8975) + an unsulfurated [sulfur carrier] (MNXM96151) = L-aspartic acid residue (MNXM12780) + 2 S-adenosyl-L-methionine (MNXM1363767) + a sulfurated [sulfur carrier] (MNXM162398) + a reduced two electron carrier (MNXM36)
Not balanced or not checked.
EC numbers: 2.8.4.4 ([ribosomal protein uS12] (aspartate(89)-C(3))-methylthiotransferase)

The same reaction in each source database:
- ModelSEED rxn43933: 2 S-Adenosyl-L-methionine + Donor-H2 + Protein-L-Aspartates + Sulfurated-Sulfur-Acceptors = S-Adenosyl-homocysteine + L-Methionine + 2 H+ + 5'-Deoxyadenosine + Acceptor + Unsulfurated-Sulfur-Acceptors + Ribosomal-protein-S12-3-methylthio-Asp89
